One subsystem of iKS1317 (BioModels BIOMD0000001087), a genome-scale metabolic model of an unnamed organism: 6 reactions and 9 genes.
The model assigns no subsystems; reactions are grouped by the KEGG pathway of their KEGG reaction, so a group may be only a fragment of its pathway.

reaction | equation | compartment | EC | gene rule | PMID
glutamate racemase | D-Glutamate ⇌ L-Glutamate | cytoplasm | 5.1.1.3 | 2SCG2.32c | -
glutamate dehydrogenase (NAD, irreversible) | L-Glutamate + H2O + NAD+ → 2-Oxoglutarate + H+ + NADH + Ammonium | cytoplasm | 1.4.1.2 | SCO2999 | -
glutamate dehydrogenase (NADP, irreversible) | 2-Oxoglutarate + H+ + NADPH + Ammonium → L-Glutamate + H2O + NADP+ | cytoplasm | 1.4.1.4, 1.4.1.13 | SCO4683 or SC3C9.12 or gltD or SCO2026 | -
UDP-N-acetylmuramoyl-L-alanine synthetase | L-Alanine + ATP + UDP-N-acetylmuramate → ADP + H+ + Phosphate + UDP-N-acetylmuramoyl-L-alanine | cytoplasm | 6.3.2.8 | SCO6060 | -
UDP-N-acetylmuramoyl-L-alanyl-D-glutamate synthetase | ATP + D-Glutamate + UDP-N-acetylmuramoyl-L-alanine → ADP + H+ + Phosphate + UDP-N-acetylmuramoyl-L-alanyl-D-glutamate | cytoplasm | 6.3.2.9 | murD | -
glutaminase | L-Glutamine + H2O → L-Glutamate + Ammonium | cytoplasm | 6.3.5.5 | SC4G1.15 | -

Subsystem: D-Glutamine and D-glutamate metabolism